# atipamezole
Type: synthetic organic

Targets:
- α2A-adrenoceptor [ADRA2A] (antagonist; pKi 8.5-8.7; human; PMID 35224877)
- α2B-adrenoceptor [ADRA2B] (antagonist; pKi 7.9-8.6; human; PMID 35224877)
- α2C-adrenoceptor [ADRA2C] (antagonist; pKi 8.4-8.5; human; PMID 35224877)